Candidate Homo sapiens genes, from OCR of the figure and alias matching: NDP, TK1, DCK

Caption: Deoxycytidine triphosphate can be produced by both the de novo pathway and the nucleotide salvage pathway. Image enhanced by Simon Fenwick
Paper: Effective double whammy targets DNA synthesis in leukemia. Bruce A. Chabner. J Exp Med. 2014 Mar 10;211(3):384-385. PMC3949576, F2
Pathway figure: Effective double whammy targets DNA synthesis in leukemia
